Glypican 1 network
Signed pathway graph from NCI-PID. Organism: Homo sapiens.

GPC1 activates or gives rise to (+) Spermine
GPC1 suppresses (-) BMP signaling pathway (process)
APP/GPC1 is a complex of GPC1, APP
APP/GPC1 promotes (+) cell death (process)
GPC1/FGF2 dimer/FGFR1 dimer is a complex of FGFR1, FGF2, GPC1
GPC1/FGF2 dimer/FGFR1 dimer promotes (+) cell growth (process); fibroblast growth factor receptor signaling pathway (process)
GPC1/Laminin alpha1 is a complex of LAMA1, GPC1
NO activates or gives rise to (+) Spermine
Spermine activates or gives rise to (+) Spermine
GPC1/NRG is a complex of NRG1, GPC1
GPC1/NRG promotes (+) neuron differentiation (process)
PLA2G2A/GPC1 is a complex of GPC1, PLA2G2A
GPC1/PrPc/Cu2+ is a complex of PrPc/Cu2+, GPC1
ATIII/GPC1 is a complex of GPC1, SERPINC1
GPC1/SLIT2 is a complex of SLIT2, GPC1
Src Family Kinases activates or gives rise to (+) Src Family Kinases-active
CRIPTO/GPC1 is a complex of GPC1, TDGF1
CRIPTO/GPC1 activates or gives rise to (+) Src Family Kinases-active
Src Family Kinases-active promotes (+) positive regulation of MAPKKK cascade (process)
GPC1/TGFB/TGFBR1/TGFBR2 is a complex of TGFBR1 (dimer), TGFBR2 (dimer), TGFB family (dimer), GPC1
GPC1/TGFB/TGFBR1/TGFBR2 activates or gives rise to (+) SMAD2
GPC1/VEGF165 homodimer/VEGFR1 homodimer is a complex of VEGFR1 homodimer, VEGF165 homodimer, GPC1

Genes (13): APP, CRIPTO, FGF2, FGFR1, GPC1, LAMA1, NRG1, PLA2G2A, SERPINC1, SLIT2, SMAD2, TGFBR1, TGFBR2